Data on one enzyme class from the literature (BRENDA) (part 7 of 7)
Reaction: Cleavage of the triple helix of collagen at about three-quarters of the length of the molecule from the N-terminus, at Gly775-/-Ile in the alpha1(I) chain. Cleaves synthetic substrates and alpha-macroglobulins at bonds where P1' is a hydrophobic residue
Natural substrates and products in Rattus norvegicus: collagen I + H2O -> ? (degradation) [Ghose Roy 2007]; collagen III + H2O -> ? (degradation) [Ghose Roy 2007]; myocardial matrix degradation by MMP-1 induced by thyroid hormone through enzyme activation, enzyme regulation involving suppression of tissue inhibitors of matrix metalloproteinases TIMPs and distribution, overview [Ghose Roy 2007]; Type I collagen + H2O -> ? [Tsai 2010]; Collagen + H2O -> ? [Xu 2017, Solomonov 2016]
Substrates and products in Rattus norvegicus: acetyl-Pro-Leu-Gly-Ala-Leu-Gly-ethyl ester + H2O -> acetyl-Pro-Leu-Gly-Ala + Leu-Gly-ethyl ester [Weingarten 1986]; acetyl-Pro-Leu-Gly-Ile-Leu-Gly-ethyl ester + H2O -> acetyl-Pro-Leu-Gly-Ile + Leu-Gly-ethyl ester [Weingarten 1986]; acetyl-Pro-Leu-Gly-Leu-Leu-Gly-ethyl ester + H2O -> acetyl-Pro-Leu-Gly-Leu + Leu-Gly-ethyl ester [Weingarten 1986]; acetyl-Pro-Leu-Gly-Phe-Leu-Gly-ethyl ester + H2O -> acetyl-Pro-Leu-Gly-Phe + Leu-Gly-ethyl ester [Weingarten 1986]; acetyl-Pro-Leu-Gly-Val-Leu-Gly-ethyl ester + H2O -> acetyl-Pro-Leu-Gly-Val + Leu-Gly-ethyl ester [Weingarten 1986]; Collagen + H2O -> ? (below 30°C the enzyme catalyzes a small number of cleavages in the native collagen molecule with no loss in tertiary structure. Fragments of 75, 67, and 62% of the molecular length from the A end are formed. At 37°C and neutral pH, the enzyme degrades native collagen fibrils or molecules to peptides most of which are dialyzable) [Jeffrey 1970]; human type I collagen + H2O -> ? [Sudbeck 1992]; human type II collagen + H2O -> ? [Sudbeck 1992]; human type III collagen + H2O -> ? [Sudbeck 1992]; Collagen + H2O -> ? (natural collagen fascicles (termed extracellular matrix/ECM) from tendons of 6-months-old rats, degradation patterns of natural collagen-rich extracellular matrix by MMP-1 compared to MMP-13. Cleavage sites identified in Col I-rich ECM under proteolytic degradation by MMP-1, overview) [Solomonov 2016]; collagen type IV alpha2 + H2O -> ? (cleavage at sites L715 and T917) [Solomonov 2016]; decorin + H2O -> ? (cleavage at site T310) [Solomonov 2016]; proteomic analysis of MMP-1 activity using LC-MS/MS analysis [Solomonov 2016]
Metals and ions in Rattus norvegicus: Ca2+ (activates) [Seifter 1971]; Ca2+ (required) [Jeffrey 1970, Solomonov 2016]; Zn2+ (zinc metalloproteinase) [Solomonov 2016]
Activators (+) in Rattus norvegicus: dexamethasone induces myocardial matrix degradation by MMP-1 [Ghose Roy 2007]; thyroid hormone (thyroid hormone induces myocardial matrix degradation by MMP-1 activation) [Ghose Roy 2007]
Inhibitors (-) in Rattus norvegicus: EDTA [Seifter 1971, Jeffrey 1970]; tissue inhibitor of matrix metalloproteinase-1 [Ghose Roy 2007]; benzo[a]pyrene (increases the mRNA levels of matrix metalloproteinases MMP-1, MMP-2, MMP-3, and MMP-9 in vascular smooth muscle cells and promotes the migration and invasion of cells) [Meng 2009]; TIMP-1 (expression profile of MMPs/TIMP-1 after myocardial infarction, angiotensin II receptor blockade improves MMPs/TIMP-1 balance, overview) [Yang 2009a]; TIMP [Lin 2009]; platelet-derived growth factor (PDGF) treatment recruits BSMCs to injured sites and strengthens the effect of BMSCs on skin wound by suppressing activity of MMP-1 [Xu 2017]; EDTA (complete inhibition at 20 mM) [Solomonov 2016]
KM in Rattus norvegicus: 0.0009 mM for human type I collagen [Sudbeck 1992]; 0.0011 mM for human type I collagen [Sudbeck 1992]; 0.0017 mM for human type III collagen [Sudbeck 1992]
kcat in Rattus norvegicus: 0.000383 s-1 for human type II collagen [Sudbeck 1992]; 0.00375 s-1 for human type I collagen [Sudbeck 1992]; 0.00392 s-1 for human type II collagen [Sudbeck 1992]
Function in Rattus norvegicus: physiological function (matrix metalloproteinases and the tissue inhibitors of MMPs, TIMPs, play a pivotal role in matrix remodeling following myocardial infarction, the MMPs/TIMP-1 balance is perturbed after myocardial infarction. Oral valsartan, but not PD123319 limits infarct size, normalized MMPs/TIMP-1 balance and restores FN level) [Yang 2009a]; physiological function (transfection of a plasmid expression of MMP-1 into myocard after infarction increases myocyte shortening and reduces Na+-Ca2+ exchange current, it decreases myocardial fibrosis and improves cardiac remodeling and function) [Lin 2009]; metabolism (matrix metalloproteinase 1 and collagens play a key role in platelet-derived growth factor (PDGF) and stromal cell-derived factor-1 (SDF-1) promotion of the skin wound repairing effect of bone mesenchymal stem cells. Bone marrow mesenchymal stem cells (BMSCs) are applied to treatment of skin wounds. PDGF treatment recruits BSMCs to injured sites and strengthens the effect of BMSCs on skin wound by suppressing activity of MMP-1. SDF-1 treatment increases the treating effect of BMSCs on skin injury through the deposition of collagen I and collagen III. Phenotypes, overview) [Xu 2017]; metabolism (the expression profiles of multiple and possibly redundant matrix-remodeling proteases (e.g., collagenases) differ strongly in health, disease, and development. Matrix metalloproteinases MMP-1 and MMP-13 cause distinct extracellular matrix (ECM) degradation, bringing about significantly distinct cellular phenotypes) [Solomonov 2016]; detection of collagen deposition and MMP-1 secretion in rat-1 fibroblasts, macrorheological properties and morphologies of natural and MMP-degraded ECMs [Solomonov 2016]; physiological function (the protease drives morphological, biochemical, and viscoelastic changes in the extracellular matrix (ECM) leading to unique ECM-cell crosstalk, complexity and selectivity of collagenase-associated degradation mechanisms during tissue remodeling. Matrix metalloproteinases MMP-1 and MMP-13 cause distinct extracellular matrix (ECM) degradation, bringing about significantly distinct cellular phenotypes. Specific influences of the highly abundant collagenases on fibroblast-ECM crosstalk, overview) [Solomonov 2016]
Expression in Rattus norvegicus: up-regulated (ibuprofen upregulates expressions of matrix metalloproteinase-1, as well as MMP-8, MMP-9, and MMP-13, without affecting expressions of types I and III collagen in tendon cells) [Tsai 2010]
Localisation in Rattus norvegicus: extracellular [Tsai 2010]; extracellular (the enzyme is secreted) [Solomonov 2016]; extracellular matrix [Solomonov 2016]
Source tissue in Rattus norvegicus: bone [Seifter 1971, Xu 2017]; fibroblast [Seifter 1971, Solomonov 2016]; fibroblast cell line [Seifter 1971]; skin (cell culture) [Seifter 1971]; uterus [Seifter 1971, Welgus 1979, Jeffrey 1970]; fibroblast (fibroblasts) [Welgus 1979]; skin [Welgus 1979, Sudbeck 1992, Xu 2017]; heart (the MMP-1 levels are altered in the left ventricle and serum in case of hypertrophy through hyperthyroid conditions with 3,5,3'-triiodo-L-thyroine or dexamethasone application, tissue distribution, overview) [Ghose Roy 2007]; vascular smooth muscle cell [Meng 2009]; myocardium (expression profile of MMPs/TIMP-1 after myocardial infarction, angiotensin II receptor blockade improves MMPs/TIMP-1 balance, overview) [Yang 2009a]; left ventricle [Lin 2009]; myocardium [Lin 2009]; tendon (from Achilles tendon, immunohistochemic analysis of MMP-1, overview) [Tsai 2010]; mesenchymal stem cell (of bone marrow) [Xu 2017]; detection of collagen deposition and MMP-1 secretion in rat-1 fibroblasts [Solomonov 2016]; Rat-1 cell [Solomonov 2016]
Variants in Rattus norvegicus: transfection of rat myocard with a plasmid encoding MMP-1, DNA release and MMP1 expression, effects on myocard remodeling, overview. MMP-1 expression increases myocyte shortening and reduces Na+-Ca2+ exchange current, it decreases myocardial fibrosis and improves cardiac remodeling and function [Lin 2009]
Subunits in Rattus norvegicus: tryptic peptide mapping in solution [Solomonov 2016]
pH optimum in Rattus norvegicus: 5.5 (skin and fibroblasts) [Seifter 1971]; 7-9 (bone) [Seifter 1971]; 7-7.4 (uterus) [Seifter 1971]; 7.5 [Jeffrey 1970]; 7.4 (assay at) [Solomonov 2016]
pH range in Rattus norvegicus: 5.8-9 (pH 5.8: about 30% of maximal activity, pH 9.0: about 45% of maximal activity) [Jeffrey 1970]
Temperature optimum in Rattus norvegicus: 30 °C (assay at) [Solomonov 2016]
Thermal stability in Rattus norvegicus: 90 °C (10 min, inactivation) [Jeffrey 1970]
Cloning in Rattus norvegicus: MMP-1 expression anaylsis, overview [Tsai 2010]
Application in Rattus norvegicus: medicine (in ovariectomized rats, during the first 1-4 weeks there is a significant increase in collagen accumulation and an increase MT1-MMP expression. Although active-form matrix metalloproteinase MMP-2 and collagen progressively return to normal levels, the markedly increased collagen deposition appears again at 8 weeks and persists until 12 weeks, followed by induction of MMP-2 and MT1-MMP at 12 weeks) [Lam 2009]
Substrates and products in Mus musculus: Mca-Pro-Leu-Gly-Leu-Dpa-Ala-Arg-NH2 + H2O -> ? (fluorogenic substrate) [Pfaffen 2010]
Metals and ions in Mus musculus: Zn2+ (a zinc-containing endopeptidase) [Pfaffen 2010]
Function in Mus musculus: malfunction (MMP-1A is strongly expressed in tumor and arthritis specimens) [Pfaffen 2010]; physiological function (MT1-MMP is identified as the dominant and direct-acting protease responsible for the type I collagenolytic activity mediated by both mouse and human pulmonary fibroblasts. MT1-MMP is shown to be essential for pulmonary fibroblast migration within three-dimensional (3-D) hydrogels of cross-linked type I collagen that recapitulate ECM barriers encountered in the in vivo environment) [Rowe 2011]
Expression in Mus musculus: down-regulated (production of MMP-1 is inhibited by curcumin in collagen-induced arthritis hind paw sections in a dose-dependent manner putatively through the inhibition of PKCdelta and the JNK/c-Jun signaling pathway, overview) [Mun 2009]; up-regulated (expression of MMP-1 is markedly increased by both onion extract and quercetin in vivo in hairless mice) [Cho 2010]
Localisation in Mus musculus: extracellular (the enzyme is secreted) [Mun 2009]
Source tissue in Mus musculus: MMP-1A is strongly expressed in tumor and arthritis specimens, expression patterns of MMP-1A in a variety of healthy, cancerous and arthritic murine tissues, overview [Pfaffen 2010]; paw (collagen-induced arthritis hind paw sections as a model of human rheumatoid arthritis) [Mun 2009]; fibroblast [Rowe 2011]; fibroblast (expression of MMP-1 is markedly increased by both onion extract and quercetin in vivo in hairless mice) [Cho 2010]; skin [Cho 2010]
Variants in Mus musculus: generation of specific recombinant human monoclonal antibody SP3, which is specific to the murine MMP-1 catalytic domain [Pfaffen 2010]
Subunits in Mus musculus: MMP-1A comprises a signal peptide and a propeptide, a catalytic domain and a hemopexin-like domain [Pfaffen 2010]
pH optimum in Mus musculus: 6 (assay at) [Pfaffen 2010]
Cloning in Mus musculus: recombinant expression of His-tagged isolated MMP-1 catalytic domain as soluble cytoplasmic protein in Escherichia coli [Pfaffen 2010]
Purification in Mus musculus: recombinant His-tagged isolated MMP-1A catalytic domain by nickel affinity chromatography from Escherichia coli [Pfaffen 2010]
Application in Mus musculus: analysis (generation of specific recombinant human monoclonal antibody SP1, which may serve as building block for the development of antibody-based therapy strategies in mouse models of pathology) [Pfaffen 2010]
Substrates and products in Frog: acetyl-Pro-Ala-Gly-Ile-Ala-Gly-Gln-Arg-ethyl ester + H2O -> acetyl-Pro-Ala-Gly + Ile-Ala-Gly-Gln-Arg-ethyl ester [Nagai 1976]; acetyl-Pro-Gln-Gly-Ile-Ala-Gly-ethyl ester + H2O -> acetyl-Pro-Gln-Gly + Ile-Ala-Gly-ethyl ester [Nagai 1976]; acetyl-Pro-Gln-Gly-Ile-Ala-Gly-Gln-Arg-ethyl ester + H2O -> acetyl-Pro-Gln-Gly + Ile-Ala-Gly-Gln-Arg-ethyl ester + H2O [Nagai 1976]; acetyl-Pro-Gly-Pro-Gln-Gly-Ile-Ala-Gly-Gln-Arg-ethyl ester + H2O -> acetyl-Pro-Gly-Pro-Gln-Gly + Ile-Ala-Gly-Gln-Arg-ethyl ester [Nagai 1976]; butyloxycarbonyl-Pro-Ala-Gly-Ile-Ala-Gly-ethyl ester + H2O -> butyloxycarbonyl-Pro-Ala-Gly + Ile-Ala-Gly-ethyl ester [Nagai 1976]; butyloxycarbonyl-Pro-Gln-Gly-Ile-Ala-Gly-ethyl ester + H2O -> butyloxycarbonyl-Pro-Gln-Gly + Ile-Ala-Gly-ethyl ester [Nagai 1976]; Pro-Gln-Gly-Ile-Ala-Gly-Gln-Arg-ethyl ester + H2O -> Pro-Gln-Gly + Ile-Ala-Gly-Gln-Arg-ethyl ester [Nagai 1976]; acetyl-Pro-Leu-Gly-Ala-Leu-Gly-ethyl ester + H2O -> acetyl-Pro-Leu-Gly-Ala + Leu-Gly-ethyl ester [Weingarten 1986]; acetyl-Pro-Leu-Gly-Ile-Leu-Gly-ethyl ester + H2O -> acetyl-Pro-Leu-Gly-Ile + Leu-Gly-ethyl ester [Weingarten 1986]; acetyl-Pro-Leu-Gly-Leu-Leu-Gly-ethyl ester + H2O -> acetyl-Pro-Leu-Gly-Leu + Leu-Gly-ethyl ester [Weingarten 1986]; acetyl-Pro-Leu-Gly-Phe-Leu-Gly-ethyl ester + H2O -> acetyl-Pro-Leu-Gly-Phe + Leu-Gly-ethyl ester [Weingarten 1986]; acetyl-Pro-Leu-Gly-Val-Leu-Gly-ethyl ester + H2O -> acetyl-Pro-Leu-Gly-Val + Leu-Gly-ethyl ester [Weingarten 1986]; 2,4-dinitrophenyl-Pro-Gln-Gly-Ile-Ala-Gly-Gln-D-Arg-NH2 + H2O -> ? [Gray 1981]; Collagen + H2O -> ? [Gray 1981]; Collagen + H2O -> ? (native reconstituted guinea pig skin collagen fibrils) [Bauer 1971]
Inhibitors (-) in Frog: HSCH(CH2C6H5)CO-Ala-Gly-Gln-D-Arg-NH2 [Gray 1981]; HSCH(CH2CH(CH3)2)CO -Ala-Gly-Gln-D-Arg-NH2 [Gray 1981]; HSCH2CH(NH2)CO-Ala-Gly-Gln-D-Arg-NH2 [Gray 1981]; mercaptophenylalanyl derivatives [Gray 1981]
Source tissue in Frog: tadpole [Nagai 1976, Weingarten 1986, Bauer 1971]; tadpole (backskin) [Gray 1981]
Natural substrates and products in Bos taurus: Type I collagen + H2O -> ? [Struewing 2009]
Substrates and products in Bos taurus: bovine type I collagen + H2O -> ? [Sudbeck 1992]; human type I collagen + H2O -> ? [Sudbeck 1992]; human type II collagen + H2O -> ? [Sudbeck 1992]; human type III collagen + H2O -> ? [Sudbeck 1992]
KM in Bos taurus: 0.0002 mM for bovine type I collagen [Sudbeck 1992]; 0.0005 mM for human type I collagen [Sudbeck 1992]; 0.001 mM for human type II collagen [Sudbeck 1992]; 0.0024 mM for human type III collagen [Sudbeck 1992]
kcat in Bos taurus: 0.00147 s-1 for bovine type I collagen [Sudbeck 1992]; 0.0035 s-1 for human type I collagen [Sudbeck 1992]; 0.0958 s-1 for human type III collagen [Sudbeck 1992]
Function in Bos taurus: physiological function (lithium-induced MMP-1 may participate in the reinforcement of endothelial cell senescence revealing a novel mechanism for lithium-induced tissue remodeling) [Struewing 2009]
Source tissue in Bos taurus: skin [Sudbeck 1992]; preovulatory follicle (follicular expression of MMP-1 increases following the gonadotropin surge. Abundance of MMP-1 mRNA increases at 6, 12, and 48 h post-gonadotropin releasing hormone injection. MMP-1 is localized to granulosal and thecal layers of preovulatory follicles. MMP-1 is increased in bovine preovulatory follicles following the gonadotropin surge) [Bakke 2004]; aortic endothelial cell [Struewing 2009]
Variants in Bos taurus: although increased MMP-1 levels are usually associated with angiogenesis in enabled proliferative endothelial cells, the exogenous addition of activated MMP-1 on lithium-arrested endothelial cells increases the number of endothelial cells positive for the senescent-associated-beta-galactosidase marker. Conversely, downregulation of MMP-1 expression by small interfering RNAs blunts the lithium-dependent increase in senescent-associated-beta-galactosidase positive cells. Lithium-induced MMP-1 expression is mediated neither by GSK3beta inhibition nor beta-catenin stabilization, lithium-dependent cell cycle arrest and the cell senescent phenotype in aortic endothelial cells are not triggered by inhibition of the inositol phosphate cycle. Induction molecular mechanism, overview [Struewing 2009]
Application in Bos taurus: diagnostics (MMP-1 is an inflammation and senescent cell marker) [Struewing 2009]
Substrates and products in Lithobates catesbeianus: casein + H2O -> ? [Nagai 1966]; Collagen + H2O -> ? (native calf skin collagen) [Nagai 1966]
Metals and ions in Lithobates catesbeianus: Ca2+ (activates) [Seifter 1971]
Inhibitors (-) in Lithobates catesbeianus: Cys [Seifter 1971, Nagai 1966]; EDTA [Seifter 1971, Nagai 1966]; serum [Seifter 1971]
Source tissue in Lithobates catesbeianus: skin (cell culture) [Seifter 1971]; tadpole (tail) [Nagai 1966]
pH optimum in Lithobates catesbeianus: 7.6 (rheumatoid synovium) [Seifter 1971]; 8-9 [Seifter 1971, Nagai 1966]
pH range in Lithobates catesbeianus: 7-9.8 (about 70% of maximal activity at pH 7.0 and at pH 9.8) [Nagai 1966]
pH stability in Lithobates catesbeianus: 3.5 (complete and irreversible loss of activity) [Nagai 1966]
Thermal stability in Lithobates catesbeianus: 50-60 °C (10 min, irreversible inactivation, little loss of activity below 50°C) [Nagai 1966]
Inhibitors (-) in Hathewaya histolytica: batimastat (i.e. BB-94) [Jamloki 2006]; marimastat (i.e. BB-2516) [Jamloki 2006]; no inhibition of MMP-1 by BAY 12-9566, quantitative structure-activity relationship analysis of some 5-amino-2-mercapto-1,3,4-thiadiazole based inhibitors, overview [Jamloki 2006]; trocade (i.e. RO-22-3555) [Jamloki 2006]
Ki in Hathewaya histolytica: inhibition kinetics using diverse variants of 5-amino-2-mercapto-1,3,4-thiadiazoles, overview [Jamloki 2006]
IC50 in Hathewaya histolytica: 0.000003 mM for trocade [Jamloki 2006]; 0.000005 mM for marimastat [Jamloki 2006]; 0.00001 mM for batimastat [Jamloki 2006]
Metals and ions in Capra hircus: Ca2+ (activates) [Seifter 1971]
Inhibitors (-) in Capra hircus: Cys [Seifter 1971]; EDTA [Seifter 1971]
Source tissue in Capra hircus: bone [Seifter 1971]
pH optimum in Capra hircus: 7-9 (bone) [Seifter 1971]
Substrates and products in Oryctolagus cuniculus: acetyl-Pro-Leu-Gly-Ala-Leu-Gly-ethyl ester + H2O -> acetyl-Pro-Leu-Gly-Ala + Leu-Gly-ethyl ester [Weingarten 1986]; acetyl-Pro-Leu-Gly-Ile-Leu-Gly-ethyl ester + H2O -> acetyl-Pro-Leu-Gly-Ile + Leu-Gly-ethyl ester [Weingarten 1986]; acetyl-Pro-Leu-Gly-Leu-Leu-Gly-ethyl ester + H2O -> acetyl-Pro-Leu-Gly-Leu + Leu-Gly-ethyl ester [Weingarten 1986]; acetyl-Pro-Leu-Gly-Phe-Leu-Gly-ethyl ester + H2O -> acetyl-Pro-Leu-Gly-Phe + Leu-Gly-ethyl ester [Weingarten 1986]; acetyl-Pro-Leu-Gly-Val-Leu-Gly-ethyl ester + H2O -> acetyl-Pro-Leu-Gly-Val + Leu-Gly-ethyl ester [Weingarten 1986]
Substrates and products in Sus scrofa: acetyl-Pro-Leu-Gly-Ala-Leu-Gly-ethyl ester + H2O -> acetyl-Pro-Leu-Gly-Ala + Leu-Gly-ethyl ester [Weingarten 1986]; acetyl-Pro-Leu-Gly-Ile-Leu-Gly-ethyl ester + H2O -> acetyl-Pro-Leu-Gly-Ile + Leu-Gly-ethyl ester [Weingarten 1986]; acetyl-Pro-Leu-Gly-Leu-Leu-Gly-ethyl ester + H2O -> acetyl-Pro-Leu-Gly-Leu + Leu-Gly-ethyl ester [Weingarten 1986]; acetyl-Pro-Leu-Gly-Phe-Leu-Gly-ethyl ester + H2O -> acetyl-Pro-Leu-Gly-Phe + Leu-Gly-ethyl ester [Weingarten 1986]; acetyl-Pro-Leu-Gly-Val-Leu-Gly-ethyl ester + H2O -> acetyl-Pro-Leu-Gly-Val + Leu-Gly-ethyl ester [Weingarten 1986]
Metals and ions in Cavia porcellus: Ca2+ (activates) [Seifter 1971]
Substrates and products in Mus musculus Sv129: Mca-Pro-Leu-Gly-Leu-Dpa-Ala-Arg-NH2 + H2O -> ? (fluorogenic substrate) [Pfaffen 2010]
Natural substrates and products in Rattus norvegicus Sprague-Dawley: Collagen + H2O -> ? [Xu 2017]

Enzyme: EC 3.4.24.7: interstitial collagenase.
Protein in Rattus norvegicus: studied in [Seifter 1971, Weingarten 1986, Welgus 1979, Jeffrey 1970, Sudbeck 1992, Lam 2009, Tsai 2010]; Sprague-Dawley rats [Ghose Roy 2007]; Mmp1 (P81563) [Meng 2009]; male Wistar rats [Yang 2009a]; male Lewis rats [Lin 2009]; Mmp1 (B5DFD5) [Xu 2017, Solomonov 2016]
Names used in Rattus norvegicus: matrix metalloproteinase-1 [Ghose Roy 2007, Yang 2009a, Lin 2009, Tsai 2010, Solomonov 2016]; MMP-1 [Ghose Roy 2007, Yang 2009a, Lin 2009, Tsai 2010, Xu 2017, Solomonov 2016]; collagenase [Tsai 2010]; matrix metalloproteinase 1 [Xu 2017]
Protein in Mus musculus: Sv129 mice [Pfaffen 2010]; DBA/1J mice [Mun 2009]; studied in [Rowe 2011, Cho 2010]
Names used in Mus musculus: matrix metalloproteinase 1 [Pfaffen 2010]; MMP-1A [Pfaffen 2010]; matrix metalloproteinase-1 [Mun 2009]; MMP-1 [Mun 2009, Cho 2010]; MT1-MMP [Rowe 2011]
Protein in Frog: studied in [Nagai 1976, Weingarten 1986, Gray 1981, Bauer 1971]
Protein in Bos taurus: studied in [Sudbeck 1992, Bakke 2004, Struewing 2009]
Names used in Bos taurus: collagenase-1 [Bakke 2004]; MMP-1 [Bakke 2004, Struewing 2009]; matrix metalloproteinase-1 [Struewing 2009]
Protein in Lithobates catesbeianus: studied in [Seifter 1971, Nagai 1966]
Protein in Hathewaya histolytica: studied in [Jamloki 2006]
Names used in Hathewaya histolytica: matrix metalloproteinase-1 [Jamloki 2006]; MMP-1 [Jamloki 2006]
Protein in Capra hircus: studied in [Seifter 1971]
Protein in Oryctolagus cuniculus: studied in [Seifter 1971, Weingarten 1986]
Protein in Sus scrofa: studied in [Weingarten 1986]
Protein in Cavia porcellus: studied in [Seifter 1971]
Protein in Mus musculus Sv129: Sv129 mice [Pfaffen 2010]
Protein in Rattus norvegicus Sprague-Dawley: Mmp1 (B5DFD5) [Xu 2017]
Protein in Mus musculus DBA/1J: DBA/1J mice [Mun 2009]

References:
[Seifter 1971] Seifter, S.; Harper, E. The collagenases (1971), The Enzymes, 3rd Ed. (Boyer, P. D. , ed. ), 3, 649-697.
[Nagai 1976] Nagai, Y.; Masui, Y.; Sakakibara, S. Substrate specificity of vertebrate collagenase (1976), Biochim. Biophys. Acta, 445, 521-524.
[Weingarten 1986] Weingarten, H.; Feder, J. Cleavage site specificity of vertebrate collagenases (1986), Biochem. Biophys. Res. Commun., 139, 1184-1187.
[Gray 1981] Gray, R.D.; Saneii, H.H.; Spatola, A.F. Metal binding peptide inhibitors of vertebrate collagenase (1981), Biochem. Biophys. Res. Commun., 101, 1251-1258.
[Welgus 1979] Welgus, H.G.; Stricklin, G.P.; Eisen, A.Z.; Bauer, E.A.; Cooney, R.V.; Jeffrey, J.J. A specific inhibitor of vertebrate collagenases produced by human skin fibroblasts (1979), J. Biol. Chem., 254, 1938-1943.
[Nagai 1966] Nagai, Y.; Lapiere, C.M.; Gross, J. Tadpole collagenase, preparation and purification (1966), Biochemistry, 5, 3123-3130.
[Jeffrey 1970] Jeffrey, J.J.; Gross, J. Collagenase from rat uterus. Isolation and partial characterization (1970), Biochemistry, 9, 268-273.
[Bauer 1971] Bauer, E.A.; Jeffrey, J.J.; Eisen, A.Z. Preparation of three vertebrate collagenases in pure form (1971), Biochem. Biophys. Res. Commun., 44, 813-818.
[Sudbeck 1992] Sudbeck, H.D.; Jeffrey, J.J.; Welgus, H.G.; Mecham, R.P.; McCourt, D.; Parks, W.C. Purification and characterization of bovine interstitial collagenase and tissue inhibitor metalloproteinases (1992), Arch. Biochem. Biophys., 293, 370-376.
[Bakke 2004] Bakke, L.J.; Li, Q.; Cassar, C.A.; Dow, M.P.; Pursley, J.R.; Smith, G.W. Gonadotropin surge-induced differential upregulation of collagenase-1 (MMP-1) and collagenase-3 (MMP-13) mRNA and protein in bovine preovulatory follicles (2004), Biol. Reprod., 71, 605-612.
[Jamloki 2006] Jamloki, A.; Karthikeyan, C.; Hari Narayana Moorthy, N.S.; Trivedi, P. QSAR analysis of some 5-amino-2-mercapto-1,3,4-thiadiazole based inhibitors of matrix metalloproteinases and bacterial collagenase (2006), Bioorg. Med. Chem. Lett., 16, 3847-3854.
[Ghose Roy 2007] Ghose Roy, S.; Mishra, S.; Ghosh, G.; Bandyopadhyay, A. Thyroid hormone induces myocardial matrix degradation by activating matrix metalloproteinase-1 (2007), Matrix Biol., 26, 269-279.
[Lam 2009] Lam, K.K.; Cheng, P.Y.; Hsiao, G.; Chen, S.Y.; Shen, H.H.; Yen, M.H.; Lee, Y.M. Estrogen deficiency-induced alterations of vascular MMP-2, MT1-MMP, and TIMP-2 in ovariectomized rats (2009), Am. J. Hypertens., 22, 27-34.
[Meng 2009] Meng, D.; Lv, D.D.; Zhuang, X.; Sun, H.; Fan, L.; Shi, X.L.; Fang, J. Benzo[a]pyrene induces expression of matrix metalloproteinases and cell migration and invasion of vascular smooth muscle cells (2009), Toxicol. Lett., 184, 44-49.
[Yang 2009a] Yang, D.; Ma, S.; Li, D.; Tang, B.; Yang, Y. Angiotensin II receptor blockade improves matrix metalloproteinases/tissue inhibitor of matrix metalloproteinase-1 balance and restores fibronectin expression in rat infarcted myocardium (2009), Biochem. Biophys. Res. Commun., 388, 606-611.
[Lin 2009] Lin, X.; Jo, H.; Ishii, T.M.; Fujita, M.; Fu, M.; Tambara, K.; Yamamoto, M.; Tabata, Y.; Komeda, M.; Matsuoka, S. Controlled release of matrix metalloproteinase-1 plasmid DNA prevents left ventricular remodeling in chronic myocardial infarction of rats (2009), Circ. J., 73, 2315-2321.
[Pfaffen 2010] Pfaffen, S.; Hemmerle, T.; Weber, M.; Neri, D. Isolation and characterization of human monoclonal antibodies specific to MMP-1A, MMP-2 and MMP-3 (2010), Exp. Cell Res., 316, 836-847.
[Struewing 2009] Struewing, I.T.; Durham, S.N.; Barnett, C.D.; Mao, C.D. Enhanced endothelial cell senescence by lithium-induced matrix metalloproteinase-1 expression (2009), J. Biol. Chem., 284, 17595-17606.
[Tsai 2010] Tsai, W.C.; Hsu, C.C.; Chang, H.N.; Lin, Y.C.; Lin, M.S.; Pang, J.H. Ibuprofen upregulates expressions of matrix metalloproteinase-1, -8, -9, and -13 without affecting expressions of types I and III collagen in tendon cells (2010), J. Orthop. Res., 28, 487-491.
[Mun 2009] Mun, S.H.; Kim, H.S.; Kim, J.W.; Ko, N.Y.; Kim, D.K.; Lee, B.Y.; Kim, B.; Won, H.S.; Shin, H.S.; Han, J.W.; Lee, H.Y.; Kim, Y.M.; Choi, W.S. Oral administration of curcumin suppresses production of matrix metalloproteinase (MMP)-1 and MMP-3 to ameliorate collagen-induced arthritis: inhibition of the PKCdelta/JNK/c-Jun pathway (2009), J. Pharmacol. Sci., 111, 13-21.
[Rowe 2011] Rowe, R.G.; Keena, D.; Sabeh, F.; Willis, A.L.; Weiss, S.J. Pulmonary fibroblasts mobilize the membrane-tethered matrix metalloprotease, MT1-MMP, to destructively remodel and invade interstitial type I collagen barriers (2011), Am. J. Physiol. Lung Cell Mol. Physiol., 301, L683-L692.
[Cho 2010] Cho, J.W.; Cho, S.Y.; Lee, S.R.; Lee, K.S. Onion extract and quercetin induce matrix metalloproteinase-1 in vitro and in vivo (2010), Int. J. Mol. Med., 25, 347-352.
[Xu 2017] Xu, H.; Zhang, H.; Ding, Y. Platelet-derived growth factor and stromal cell-derived factor-1 promote the skin wound repairing effect of bone mesenchymal stem cells a key role of matrix metalloproteinase 1 and collagens (2017), Int. J. Clin. Exp. Pathol., 10, 8253-8262 .
[Solomonov 2016] Solomonov, I.; Zehorai, E.; Talmi-Frank, D.; Wolf, S.G.; Shainskaya, A.; Zhuravlev, A.; Kartvelishvily, E.; Visse, R.; Levin, Y.; Kampf, N.; Jaitin, D.A.; David, E.; Amit, I.; Nagase, H.; Sagi, I. Distinct biological events generated by ECM proteolysis by two homologous collagenases (2016), Proc. Natl. Acad. Sci. USA, 113, 10884-10889 .